Compound: Loxapine
KEGG compound C07104

## Properties
Formula: C18H18ClN3O
Exact mass: 327.1138
Mol weight: 327.808

## Comment
Same as: D02340

## Cross-references
CAS: 1977-10-2
PubChem: 9315
ChEBI: 50841
ChEMBL: CHEMBL831
NIKKAJI: J22.645I
